Type: synthetic organic

Targets:
- MRGPRX2 [MRGPRX2] (agonist; pEC50 5.4; human; PMID 37321326)
- KRAS [KRAS] (inhibitor, inhibition; pIC50 8.4; human; PMID 37849557)
- KRAS [KRAS] (inhibitor, inhibition; pIC50 9.1; human; PMID 37849557)

Ligand: ERAS-5024